# PaaR regulon

Organism: Burkholderia mallei ATCC 23344
Source: RegPrecise 3
Regulator type: Transcription factor
Regulation mode: repressor
Size: 13 genes in 3 operons
Method: comparative genomics reconstruction; positions are relative to the first gene's start codon

Regulated operons:
Operon paaZ-paaJ-paaF-paaY-paaK
  Site: TCCGACTAACCGGTCGGTTAAT at -64 (score 6)
  paaZ (BMAA0543): Aldehyde dehydrogenase (EC 1.2.1.3), PaaZ
  paaJ (BMAA0542): Beta-ketoadipyl CoA thiolase (EC 2.3.1.-)
  paaF (BMAA0541): Enoyl-CoA hydratase (EC 4.2.1.17)
  paaY (BMAA0539.1): thioesterase superfamily protein
  paaK (BMAA0539): Phenylacetate-coenzyme A ligase (EC 6.2.1.30)
Operon paaG
  Site: ATTAACCGACCGGTTAGTCGGA at -88 (score 6.1)
  paaG (BMAA0544): Enoyl-CoA hydratase (EC 4.2.1.17)
Operon paaA-paaB-paaC-paaD-paaE-paaW-paaR
  Site: ATTAACCGACCGGTCGGTTGGT at -62 (score 7.1)
  paaA (BMA2573): Phenylacetate-CoA oxygenase, PaaA subunit
  paaB (BMA2574): Phenylacetate-CoA oxygenase, PaaB subunit
  paaC (BMA2575): Phenylacetate-CoA oxygenase, PaaC subunit
  paaD (BMA2576): Phenylacetate-CoA oxygenase, PaaD subunit
  paaE (BMA2577): Probable phenylacetic acid degradation NADH oxidoreductase paaE (EC 1.-.-.-)
  paaW (BMA2578): Protein of unknown function DUF3658/DUF1835
  paaR (BMA2579): Transcriptional regulator of phenylacetic acid degradation, TetR family

Biological process: Phenylacetic acid degradation
Effector: Phenylacetyl-CoA
Regulator family: TetR
Regulator locus tag: BMA2579
Regulog: PaaR - Burkholderia
